Ketone bodies synthesis and degradation
Pan troglodytes pathway, WikiPathways WP898
This pathway was inferred from Homo sapiens pathway WP311(r21335)] with a 55% conversion rate.
Classified as: ketone bodies metabolic pathway

Ketone bodies are three water-soluble compounds that are produced as by-products when fatty acids are broken down for energy in the liver and kidney. They are used as a source of energy in the heart and brain. In the brain, they are a vital source of energy during fasting.

Source: Wikipedia

Interactions:
- Fatty acid beta-oxidation leads to Acetyl-CoA (dashed line)
- Acetoacetate <-> 3-Hydroxy-butyrate (catalysed by BDH1)
- Acetoacetate <-> Acetoacetyl-CoA (promoted by OXCT1)
- Acetoacetyl-CoA leads to Acetyl-CoA (catalysed by ACAT1)
- Acetoacetyl-CoA leads to 3-Hydroxy-3-methylglutaryl-CoA (also taking part, side not shown in the drawing: Acetyl-CoA; catalysed by HMGCS2)
- Acetoacetyl-CoA leads to Fatty acid metabolism (dashed line)
- 3-Hydroxy-3-methylglutaryl-CoA leads to Acetyl-CoA + Acetoacetate (catalysed by HMGCL)
- Sterol biosynthesis <-> 3-Hydroxy-3-methylglutaryl-CoA (dashed line)
- Glycolysis leads to Acetyl-CoA (dashed line)
- Pyruvate metabolism leads to Acetoacetyl-CoA (dashed line)

Genes and proteins (5): HMGCL, ACAT1, HMGCS2, OXCT1, BDH1

Metabolites: Acetyl-CoA (CAS 72-89-9), Acetoacetyl-CoA (CAS 1420-36-6), 3-Hydroxy-butyrate (PubChem-compound 441), Acetoacetate (PubChem-compound 6971017), 3-Hydroxy-3-methylglutaryl-CoA (CAS 1553-55-5)

Diagram labels: (HMG-CoA cycle); * pathway-regulated enzymes: HMG-CoA synthase, mt
References:
- Fukao T et al. (2004) Pathways and control of ketone body metabolism: on the fringe of lipid biochemistry. Prostaglandins Leukot Essent Fatty Acids. PMID 14769483